The signaling pathways that can be inhibited by sorafenib and calcium influx
Combination Antitumor Effect of Sorafenib via Calcium-Dependent Deactivation of Focal Adhesion Kinase Targeting Colorectal Cancer Cells. Keun-Yeong Jeong, et al. Molecules. 2020 Nov;25(22):5299. PMC7697278, F5

Schematic illustration of the signaling pathways that can be inhibited by sorafenib and calcium influx. Sorafenib inhibits the mitogen-activated protein kinase pathway following recombinant activated factor (RAF) inhibition, and calcium influx inhibits steroid receptor coactivator (Src)-mediated focal adhesion kinase (FAK), resulting in the inhibition of phosphoinositide 3-kinases (PI3K)/Akt/ mammalian target of rapamycin (mTOR) signaling.
